Relations of Homo sapiens CROCC in Comparative Toxicogenomics Database, through Pathway Commons
This database curates links between chemicals and genes. Its gene-to-gene pairs are inferred by rule, often only because both genes are linked to the same chemical, so the cited papers may not show a direct effect.

CROCC has its state changed by CXCL8 [PMID 25435355, 28238931]; HSPA1A [PMID 25435355, 31730894].
CROCC is affected by 1-chloro-2,4-dinitrobenzene; 5-aza-2'-deoxycytidine [PMID 19194470]; Arsenic [PMID 25304211]; N(alpha)-methyl-L-tryptophan [PMID 31054353]; Zinc deficiency [PMID 18356318]; aflatoxin B1 [PMID 30157460]; benzo[a]pyrene [PMID 25435355, 27901495]; bisphenol A [PMID 31601247]; cisplatin [PMID 27392435]; folic acid [PMID 21867686]; polychlorobiphenyl [PMID 21334430]; sunitinib [PMID 31533062]; valproic acid [PMID 29154799].